Automatic matches of the figure's words to Homo sapiens gene names (unchecked): AKT3, AKT1, AKT2, FOXO1

Caption: The Akt-FOXO1 signaling pathway maintains DC’s protective or destructive function to control periodontal inflammation. FOXO1 is essential for DCs to maintain their protective function and control periodontitis. Phosphorylation of FOXO1 by Akt inhibits FOXO1 activity and reduces the protective function of DCs enhancing susceptibilities to periodontitis.
Paper: The function of dendritic cells in modulating the host response. Liang Song, et al. Mol Oral Microbiol. ;33(1):13-21. PMC5771978, F3
Pathway figure: The Akt-FOXO1 signaling pathway maintains DC’s protective or destructive function to control periodontal inflammation
